Organism: Homo sapiens
Source: CORUM
Cell line: HeLa cells; human proteins expressed in COS-7 cells
Purification: coimmunoprecipitation; fluorescence microscopy
Reference: PMID 8070405

Subunits (2):
- CDK1 (cyclin dependent kinase 1): Cyclin-dependent kinase 1
- CCNB1 (cyclin B1): G2/mitotic-specific cyclin-B1

Complex: CCNB1-CDK1 complex
Cyclin-CDK complexes are involved in the regulation of many of the important transitions of the cell cycle, such as the decisions to enter mitosis and to begin DNA replication. The cytoplasmic localization of cyclin B1 does not depend on its ability to bind a CDK subunit. The cytoplasmic retention signal region of cyclinB1 is necessary for cytoplasmic localization.
Synonyms: CCNB1-CDC2 complex
Functions: cytoplasm; cell cycle
